Compound: L-Homoserine
KEGG compound C00263
Also called: 2-Amino-4-hydroxybutyric acid

Properties:
- Formula: C4H9NO3
- Exact mass: 119.0582
- Mol weight: 119.12

Reactions:
- ATP + L-Homoserine <=> ADP + O-Phospho-L-homoserine (R01771, EC 2.7.1.39)
- L-Homoserine + NAD+ <=> L-Aspartate 4-semialdehyde + NADH + H+ (R01773, EC 1.1.1.3)
- L-Homoserine + NADP+ <=> L-Aspartate 4-semialdehyde + NADPH + H+ (R01775, EC 1.1.1.3)
- Acetyl-CoA + L-Homoserine <=> CoA + O-Acetyl-L-homoserine (R01776, EC 2.3.1.31)
- Succinyl-CoA + L-Homoserine <=> CoA + O-Succinyl-L-homoserine (R01777, EC 2.3.1.46)
- (2E)-2-Aminobut-2-enoate + H2O <=> L-Homoserine (R13114, EC 4.4.1.43)
- Canavanine + H2O <=> L-Homoserine + N-Hydroxyguanidine (R13115, EC 4.4.1.43)

Pathways:
- Glycine, serine and threonine metabolism (map00260)
- Cysteine and methionine metabolism (map00270)
- Lysine biosynthesis (map00300)
- Sulfur metabolism (map00920)
- Metabolic pathways (map01100)
- Biosynthesis of secondary metabolites (map01110)
- Microbial metabolism in diverse environments (map01120)
- Biosynthesis of amino acids (map01230)

Modules:
- Methionine biosynthesis, aspartate => homoserine => methionine (M00017)
- Threonine biosynthesis, aspartate => homoserine => threonine (M00018)

Classification:
- Compounds with biological roles > Peptides > Amino acids > Other amino acids

Cross-references:
- CAS: 672-15-1
- PubChem: 3561
- KNApSAcK: C00001366
- PDB-CCD: HSE[PDBj]
- NIKKAJI: J9.199E
